MNXR119632: reaction in the MetaNetX namespace

Reaction: 2-Undecylpyrrole + 4-Methoxy-2,2'-bipyrrole-5-carboxaldehyde + ATP = undecylprodigiosin + H(+) + ADP + phosphate
Mass and charge balanced.
Compounds:
- 2-Undecylpyrrole (MNXM1100697; keggC:C21574), C15H27N, charge 0, SMILES CCCCCCCCCCCC1=CC=CN1
- 4-Methoxy-2,2'-bipyrrole-5-carboxaldehyde (MNXM147387; chebi:181942), C10H10N2O2, charge 0, SMILES COC1=C(C=O)NC(C2=CC=CN2)=C1
- ATP (MNXM3; chebi:30616), C10H12N5O13P3, charge -4, SMILES NC1=NC=NC2=C1N=CN2[C@@H]1O[C@H](COP(=O)([O-])OP(=O)([O-])OP(=O)([O-])[O-])[C@@H](O)[C@H]1O
- undecylprodigiosin (MNXM1364544; chebi:29702), C25H35N3O, charge 0, SMILES CCCCCCCCCCCC1=CC=C(/C=C2\N=C(C3=CC=CN3)C=C2OC)N1
- H(+) (MNXM1; mnx:PROTON), H, charge 1, SMILES [H+]
- ADP (MNXM40333; chebi:456216), C10H12N5O10P2, charge -3, SMILES NC1=NC=NC2=C1N=CN2[C@@H]1O[C@H](COP(=O)([O-])OP(=O)([O-])[O-])[C@@H](O)[C@H]1O
- phosphate (MNXM9; chebi:43474), HO4P, charge -2, SMILES [H]OP(=O)([O-])[O-]
EC numbers: 6.4.1; 6.4.1.-

The same reaction in each source database:
- MetaCyc RXN-15800: ATP + 4-methoxy-2,2'-bipyrrole-5-carbaldehyde + 2-undecylpyrrole => ADP + phosphate + undecylprodigiosin + H+
- ModelSEED rxn42311: ATP + 2-undecylpyrrole + 4-methoxy-2,2'-bipyrrole-5-carbaldehyde = ADP + Phosphate + H+ + undecylprodigiosin
